Curated chemical-gene interactions, Comparative Toxicogenomics Database
Organism: Mus musculus

The compound results in decreased expression of mRNA:
- Cept1, Chpt1, Sv2a (PMID 34458952)

The compound results in increased expression of mRNA:
- Ch25h (PMID 34458952)

Effects on cell and tissue processes:
- the compound affects glycerophospholipid metabolic process, in Cerebral Cortex (PMID 34458952)
- [the compound affects glycerophospholipid metabolic process] which results in decreased abundance of Phosphatidic Acids, in Cerebral Cortex (PMID 34458952)
- [the compound affects glycerophospholipid metabolic process] which results in increased abundance of Phosphatidylserines, in Cerebral Cortex (PMID 34458952)
- the compound results in decreased mitochondrion organization, in Cerebral Cortex, Neurons (PMID 34458952)
- the compound results in increased negative regulation of cell population proliferation, in Cerebral Cortex, Neurons (PMID 34458952)
- the compound results in decreased neuron projection organization, in Cerebral Cortex, Neurons (PMID 34458952)
- the compound results in decreased nucleus organization, in Cerebral Cortex, Neurons (PMID 34458952)

Compound: Clarithromycin (MeSH D017291)
